# Serine/threonine-protein kinase TOR

Organism: Saccharomyces cerevisiae S288C

## Reactions catalysed
Type 2A phosphatase activator TIP41 + Phosphate => Phosphorylated TIP41

## Regulation
Sirolimus inhibits (-) Serine/threonine-protein kinase TOR
Serine/threonine-protein kinase TOR activates (+) Type 2A phosphatase-associated protein 42

## Subunits
Serine/threonine-protein kinase TOR1 (TOR1, UniProt P35169), EC 2.7.11.1. Phosphatidylinositol 3-kinase homolog, component of TORC1, which regulates multiple cellular processes to control cell growth in response to environmental signals. Nutrient limitation and environmental stress signals cause inactivation of TORC1. Active TORC1 positively controls ribosome biogenesis via control of rRNA, ribosomal protein and tRNA gene expression, and rRNA processing. TORC1 positively controls protein biosynthesis by regulation of mRNA stability, translation initiation factor activity, and high-affinity amino acid permeases that serve to provide amino acids for use by the translation machinery. TORC1 also promotes growth by sequestering a number of nutrient and general stress-responsive transcription factors in the cytoplasm. TORC1 negatively controls macroautophagy, a process to recycle surplus cytoplasmic mass under nutrient starvation conditions. TORC1 controls many of these processes via TIP41-TAP42-mediated inhibition of the type 2A-related phosphatases PP2A and SIT4 (PubMed:10198052, PubMed:10329624, PubMed:10604478, PubMed:10995454, PubMed:11741537, PubMed:15620355, PubMed:7606777, PubMed:8741837, PubMed:9539725, PubMed:9843498). In nutrient rich conditions, responsible for the phosphorylation of AGC S6 kinase (S6K) YPK3, activating YPK3 kinase activity and promoting phosphorylation of ribosomal protein S6 (PubMed:25767889). Phosphorylates kinase SCH9 at 6 amino acids in the C-terminus, activating SCH9 kinase activity to properly regulate ribosome biogenesis, translation initiation, and entry into stationary phase (PubMed:17560372).
Serine/threonine-protein kinase TOR2 (TOR2, UniProt P32600), EC 2.7.1.67; 2.7.11.1. Phosphatidylinositol 3-kinase homolog, component of both TORC1 and TORC2. TORC1 regulates multiple cellular processes to control cell growth in response to environmental signals. Nutrient limitation and environmental stress signals cause inactivation of TORC1. Active TORC1 positively controls ribosome biogenesis via control of rRNA, ribosomal protein and tRNA gene expression, and rRNA processing. TORC1 positively controls protein biosynthesis by regulation of mRNA stability, translation initiation factor activity, and high-affinity amino acid permeases that serve to provide amino acids for use by the translation machinery. TORC1 also promotes growth by sequestering a number of nutrient and general stress-responsive transcription factors in the cytoplasm. TORC1 negatively controls macroautophagy, a process to recycle surplus cytoplasmic mass under nutrient starvation conditions. TORC1 controls many of these processes via TIP41-TAP42-mediated inhibition of the type 2A-related phosphatases PP2A and SIT4 (PubMed:10198052, PubMed:10329624, PubMed:10604478, PubMed:11741537, PubMed:15620355, PubMed:7606777, PubMed:8741837, PubMed:9539725, PubMed:9843498). In nutrient rich conditions, responsible for the phosphorylation of AGC S6 kinase (S6K) YPK3, activating YPK3 kinase activity and promoting phosphorylation of ribosomal protein S6 (PubMed:25767889). Phosphorylates kinase SCH9 at 6 amino acids in the C-terminus, activating SCH9 kinase activity to properly regulate ribosome biogenesis, translation initiation, and entry into stationary phase (PubMed:17560372). TORC2 regulates cell cycle-dependent polarization of the actin-cytoskeleton, cell wall integrity, and receptor endocytosis. TORC2 controls polarity of the actin cytoskeleton, which is required for orienting the secretory pathway toward discrete growth sites, via the RHO1/PKC1/MAPK cell integrity pathway by activating the RHO1 guanine nucleotide exchange factor ROM2. TORC2 phosphorylates the AGC kinase YPK2, an upstream effector of the cell integrity pathway. TORC2 negatively regulates calcineurin-dependent stress signaling via phosphorylation of its effector SLM1-SLM2 (PubMed:14593073, PubMed:15372071, PubMed:16055732, PubMed:16959779, PubMed:8846782, PubMed:8943012).